RHEA:58928: pterocarpan synthase

Enzyme classification: EC 4.2.1.139, pterocarpan synthase
Equation: (3R,4R)-7,2',4'-trihydroxyisoflavanol = (6aR,11aR)-3,9-dihydroxypterocarpan + H2O
Participants:
- (3R,4R)-7,2',4'-trihydroxyisoflavanol: CHEBI:142869; formula C15H14O5, charge 0; SMILES Oc1ccc([C@@H]2COc3cc(O)ccc3[C@@H]2O)c(O)c1
- (6aR,11aR)-3,9-dihydroxypterocarpan: CHEBI:15648; formula C15H12O4, charge 0; SMILES Oc1ccc2c(c1)O[C@H]1c3ccc(O)cc3OC[C@@H]21
- H2O [water]: CHEBI:15377; formula H2O, charge 0; SMILES O
Reaction SMILES (left to right): OC1=CC=C([C@@H]2COC3=CC(O)=CC=C3[C@@H]2O)C(O)=C1>>[H][C@@]12COC3=C(/C=C\C(O)=C/3)[C@]1([H])OC1=CC(O)=CC=C12.[H]O[H]
Status: approved, chemically balanced.
Cross-references: MetaCyc RXN-13699

Enzymes curated in Swiss-Prot (2 proteins, 2 organisms):
- Glycine max (Soybean) (Glycine hispida): PTS1, Pterocarpan synthase 1 (I1JNN8; physiological direction left-to-right; experimental; PMID:28394400)
- Glycyrrhiza echinata (Licorice): PTS1, Pterocarpan synthase 1 (A0A1V1FH01; physiological direction left-to-right; experimental; PMID:28394400)

Literature: PMID:7805842, PMID:8071365, PMID:28394400
